SusR4 regulon
Bacteroides thetaiotaomicron VPI-5482, RegPrecise 3

Biological process: Polysaccharides utilization
Regulator family: [Other]
Regulator locus tag: BT2160
Regulog: SusR4 - Bacteroidaceae
Regulator type: Transcription factor
Regulation mode: activator
Size: 4 genes in 1 operons
Method: comparative genomics reconstruction; positions are relative to the first gene's start codon

Regulated operons:
Operon BT2159-BT2158-BT2157-BT2156
  Sites: ATCTACATTTTTT at -202 (score 5.5); ATCTACATAAAGT at -135 (score 5.5)
  BT2159: Predicted dehydrogenase
  BT2158: Predicted dehydrogenase
  BT2157: Predicted secreted glycosyl hydrolase
  BT2156: Predicted sugar phosphate isomerase/epimerase
